Causal activity model. Organism: Saccharomyces cerevisiae S288C.

1. activity of FSF1 [GO_REF:0000015]
   is causally upstream of or within cellular response to anoxia [PMID 23467670]

Gene products: FSF1

Model: enabled by FSF1 Scer